microfibrillar-associated protein 4
KEGG ortholog K25409
Symbol: MFAP4

[Functional classification]
* KEGG Orthology (KO) > Not Included in Pathway or Brite > Unclassified: signaling and cellular processes > Signaling proteins

[Genes in model organisms]
* Homo sapiens (human): MFAP4
* Mus musculus (house mouse): Mfap4
* Rattus norvegicus (rat): Mfap4
* Danio rerio (zebrafish): mfap4.12, mfap4.3, mfap4.5, mfap4.2, mfap4.6, 108179162, 141375032, 141375416, 141375426, 141375439, 141375460, 141375465, mfap4.13, mfap4.1, 555374

[References]
* Pilecki B et al. Characterization of Microfibrillar-associated Protein 4 (MFAP4) as a Tropoelastin- and Fibrillin-binding Protein Involved in Elastic Fiber Formation. J Biol Chem 291:1103-14 (2016) PMID:26601954
